Reaction: H(+) [side 1] + ADP [side 1] + kanamycin D [side 2] + phosphate [side 1] = ATP [side 1] + kanamycin D [side 1] + H2O [side 1]
Mass and charge balanced. Transport between compartments.
Compounds:
- H(+) (MNXM1; mnx:PROTON), H, charge 1, SMILES [H+]
- ADP (MNXM40333; chebi:456216), C10H12N5O10P2, charge -3, SMILES NC1=NC=NC2=C1N=CN2[C@@H]1O[C@H](COP(=O)([O-])OP(=O)([O-])[O-])[C@@H](O)[C@H]1O
- kanamycin D (MNXM98560; chebi:72947), C18H38N3O12, charge 3, SMILES [NH3+]C[C@H]1O[C@H](O[C@H]2[C@H](O)[C@@H](O[C@H]3O[C@H](CO)[C@@H](O)[C@H](O)[C@H]3O)[C@H]([NH3+])C[C@@H]2[NH3+])[C@H](O)[C@@H](O)[C@@H]1O
- phosphate (MNXM9; chebi:43474), HO4P, charge -2, SMILES [H]OP(=O)([O-])[O-]
- ATP (MNXM3; chebi:30616), C10H12N5O13P3, charge -4, SMILES NC1=NC=NC2=C1N=CN2[C@@H]1O[C@H](COP(=O)([O-])OP(=O)([O-])OP(=O)([O-])[O-])[C@@H](O)[C@H]1O
- H2O (WATER; mnx:WATER), H2O, charge 0, SMILES [H]O[H]

The same reaction in each source database:
- ModelSEED: H2O [inside] + ATP [inside] + kanamycin D [inside] = ADP [inside] + Phosphate [inside] + H+ [inside] + kanamycin D [outside]

Names: xenobiotic-transporting ATPase; 3.6.3.44-RXN.ce.metaexp.CPD-14138_CPD-14138; ATP phosphohydrolase (steroid-exporting); ATP phosphohydrolase (xenobiotic-exporting); MDR protein; P-glycoprotein; PDR protein; multidrug-resistance protein; pleiotropic-drug-resistance protein; steroid-transporting ATPase
EC numbers: 3.6.3.44 (Transferred entry: 7.6.2.2)
Source identifiers: ModelSEED rxn18792
MetaNetX MNXR175094
